peroxiredoxin-(S-hydroxycysteine) (cpd24761) in ModelSEED biochemistry

formula C3H6NO2R2S, charge 1; SMILES *[NH2+][C@@H](CSO)C(*)=O

Synonyms: S-hydroxy-L-cysteine residue; S-hydroxycysteine residue; a [1-Cys peroxiredoxin]-(S-hydroxycysteine); a [1-Cys-peroxiredoxin]-S-hydroxy-L-cysteine; a [peroxiredoxin]-(S-hydroxycysteine); a [protein]-S-hydroxy-L-cysteine

MetaCyc 1-Cys-Peroxiredoxin-L-hydroxycysteine, CPD-7251, PROTEIN-S-HYDROXY-CYSTEINE; ChEBI 61973

Formed in:
- ATP + peroxiredoxin-(S-hydroxy-S-oxocysteine) + Protein-Dithiols <=> ADP + Phosphate + peroxiredoxin-(S-hydroxycysteine) + Protein-Disulfides (rxn17368, EC 1.8.98.2)
- ATP + peroxiredoxin-(S-hydroxy-S-oxocysteine) + Protein-Red-Disulfides <=> ADP + Phosphate + peroxiredoxin-(S-hydroxycysteine) + Protein-Ox-Disulfides (rxn57113)
- H2O2 + L-Cysteine-Desulfurases <=> H2O + peroxiredoxin-(S-hydroxycysteine) (rxn57223)
- Alkyl-Hydro-Peroxides + L-Cysteine-Desulfurases <=> Alcohols + peroxiredoxin-(S-hydroxycysteine) (rxn59019)
Consumed in:
- peroxiredoxin-(S-hydroxycysteine) + a [reduced DsbG protein] <=> H2O + PROT-CYS + an [oxidized DsbG protein] (rxn57663)
- peroxiredoxin-(S-hydroxycysteine) + Red-Thioredoxin <=> H2O + L-Cysteine-Desulfurases + Ox-Thioredoxin (rxn57714)
- peroxiredoxin-(S-hydroxycysteine) <=> PROT-CYS (rxn57943)
- peroxiredoxin-(S-hydroxycysteine) + Donor-H2 <=> H2O + Acceptor + L-Cysteine-Desulfurases (rxn59950)